Regulon: ylbH regulon
Species: Oceanobacillus iheyensis HTE831
Database: RegPrecise 3
Regulator family: RF00516
Regulog: ylbH - Bacillales
Regulator type: RNA regulatory element
Size: 2 genes in 1 operons
Method: comparative genomics reconstruction; positions are relative to the first gene's start codon

Regulated operons:
- ylbH-coaD. Element: AATAAAAAACCTGCA... at -271 (score 81.7). Genes: ylbH (OB1450): Ribosomal RNA small subunit methyltransferase D (EC 2.1.1.-); coaD (OB1451): Phosphopantetheine adenylyltransferase (EC 2.7.7.3).
